# protein EARLY FLOWERING 3
KEGG ortholog K12125
Symbol: ELF3

Pathways:
  Circadian rhythm - plant (map04712)

Genes in model organisms:
  Arabidopsis thaliana (thale cress): ELF3
  Oryza sativa japonica (Japanese rice): 4327931, Ef7

References:
  Matsubara K et al. Natural variation in Hd17, a homolog of Arabidopsis ELF3 that is involved in rice photoperiodic flowering. Plant Cell Physiol 53:709-16 (2012) doi:10.1093/pcp/pcs028
  Tymms MJ et al. A novel epithelial-expressed ETS gene, ELF3: human and murine cDNA sequences, murine genomic organization, human mapping to 1q32.2 and expression in tissues and cancer. Oncogene 15:2449-62 (1997) PMID:9395241
  Oliver JR et al. Multiple roles of the epithelium-specific ETS transcription factor, ESE-1, in development and disease. Lab Invest 92:320-30 (2012) doi:10.1038/labinvest.2011.186
